Candidate Homo sapiens genes, from OCR of the figure and alias matching: SMAD3, MTOR, SMAD7, YAP1, NANOG, IGF2BP3, TLR4, TGFBR1, TGFBR2

Caption: Ectopic upregulation of TLR4 and its activation by LPS induce the pluripotency factor NANOG, other stem cell genes, and self-renewal of TICs. NANOG induces IGF2BP3 and YAP1, which in turn inhibit TGF-β signaling at the level of SMAD3 phosphoactivation and p-SMAD3 nuclear translocation. The former effect is dependent on the IGF2BP3/AKT/mTOR pathway, while the latter is caused by p-YAP1/SMAD7/SMAD3 interactions, which are enhanced by IGF2BP3/AKT–mediated YAP1 phosphorylation. Restoration of the TGF-β tumor suppressor pathway by silencing IGF2BP3 and YAP1 downregulates TLR4 via SMAD3-mediated transcriptional repression and inhibits TLR4/NANOG–mediated TIC self-renewal and oncogenic activity while chemosensitizing TICs. A defective canonical TGF-β pathway, as in Spnb+/– mice, upregulates TLR4 by transcriptional derepression and activates the TLR4/NANOG oncogenic pathway for liver tumorigenesis.
Paper: Reciprocal regulation by TLR4 and TGF-β in tumor-initiating stem-like cells. Chia-Lin Chen, et al. J Clin Invest. 2013 Jul 1;123(7):2832-2849. PMC3696549, F10
Pathway figure: Reciprocal regulation by TLR4 and TGFB in tumor-initiating stem-like cells
